IGHV3-9: pathway-derived functional interactions
Reactome functional interaction network. Organism: Homo sapiens.

- IGHV3-9 acts on [catalysis, same complex, shared input] VAV2, VAV3.
- IGHV3-9 acts on [catalysis] C2, C4A, C4B, GAB2, GRAP2, ITK, LAT, LAT2, LCP2, PRKCQ, RAC1, SHC1, TEC.
- IGHV3-9 acts on and is acted on by [activation, catalysis, same complex, shared input] C1QA, C1QB, C1QC.
- IGHV3-9 acts on and is acted on by [catalysis, same complex, shared input] BLNK, BTK, CD247, CD3G, CD79A, CD79B, FCGR1A, FCGR2A, FCGR3A, GRB2, IGHD, IGHG1, IGHG2, IGHG3, IGHG4, IGHM, IGHV1-2, IGKC, IGKV1-12, IGKV1-16, IGKV1-17, IGKV1-33, IGKV1-39, IGKV1-5, IGKV1D-12, IGKV1D-16, IGKV2-29, IGKV2-30, IGKV2D-28, IGKV2D-30, IGKV2D-40, IGKV3-11, IGKV3-15, IGKV3-20, IGKV3D-20, IGKV4-1, IGKV5-2, IGLC1, IGLC2, IGLC3, IGLC6, IGLC7, IGLV, IGLV1-40, IGLV1-44, IGLV1-47, IGLV1-51, IGLV2-11, IGLV2-14, IGLV2-23, IGLV2-8, IGLV3-1, IGLV3-19, IGLV3-21, IGLV3-25, IGLV3-27, IGLV6-57, IGLV7-43, NCK1, PLCG1, PLCG2, SH3KBP1, SOS1, V1-11, V1-13, V1-16, V1-20, V1-3, V1-5, V1-7, V1-9, V2-11, V2-15, V2-17, V2-19, V2-8, V3-2, V3-3, V3-4, V4-1, V4-2, V4-6, V5-1, V5-4, V5-6, VAV1.
- IGHV3-9 acts on and is acted on by [catalysis, shared input] IGHV, IGHV1-46, IGHV1-69, IGHV2-5, IGHV2-70, IGHV3-11, IGHV3-13, IGHV3-23, IGHV3-30, IGHV3-33, IGHV3-48, IGHV3-53, IGHV3-7, IGHV4-34, IGHV4-39, IGHV4-59, IGHV7-81.
- IGHV3-9 inhibits (-) and is acted on by [catalysis, inhibition, same complex] LYN.
- IGHV3-9 inhibits (-) and is acted on by [catalysis, inhibition] BLK, FYN.
- IGHV3-9 is acted on by [activation] CRP.
- IGHV3-9 is acted on by [catalysis, inhibition, same complex, shared input] SYK.
- IGHV3-9 is acted on by [catalysis] FGR, HCK, SRC, YES1.
- IGHV3-9 is functionally linked, without direction, to [same complex, same reaction, shared input] CD22, PTPN6.
- IGHV3-9 is functionally linked, without direction, to [same complex, shared input] CRK, DOCK1, ELMO1, ELMO2, FCAMR, FCER1A, FCER1G, FCGR2B, IGLL1, MS4A2, PIK3CA, PIK3CB, PIK3R1, PIK3R2, SERPING1, VPREB1, VPREB3.
- IGHV3-9 is functionally linked, without direction, to [same complex] AMBP, C1R, C1S, IGHA1, IGHA2, IGHE, JCHAIN.
- IGHV3-9 is functionally linked, without direction, to [shared input] ACTR2, ACTR3, ARPC1A, ARPC1B, ARPC2, ARPC3, ARPC4, ARPC5, MYH2, MYO1C.